LPS lipid A biosynthesis in Legionella pneumophila (strain Paris)

Class: Bacterial outer membrane biogenesis

Member: Bifunctional protein GlmU, gene glmU (lpp2934), UniProt Q5X112, EC 2.7.7.23, 2.3.1.157
  alpha-D-glucosamine 1-phosphate + acetyl-CoA = N-acetyl-alpha-D-glucosamine 1-phosphate + CoA + H(+) [RHEA:13725]
  N-acetyl-alpha-D-glucosamine 1-phosphate + UTP + H(+) = UDP-N-acetyl-alpha-D-glucosamine + diphosphate [RHEA:13509]
  Cofactors: Mg(2+)
  Location: Cytoplasm
  Evidence for the pathway: by sequence model
Member: Lipid-A-disaccharide synthase 1, gene lpxB1 (lpp1325), UniProt Q5X5J5, EC 2.4.1.182
  a lipid X + a UDP-2-N,3-O-bis[(3R)-3-hydroxyacyl]-alpha-D-glucosamine = a lipid A disaccharide + UDP + H(+) [RHEA:67828]
  Evidence for the pathway: by sequence model
Member: Lipid-A-disaccharide synthase 2, gene lpxB2 (lpp3014), UniProt Q5X0T2, EC 2.4.1.182
  a lipid X + a UDP-2-N,3-O-bis[(3R)-3-hydroxyacyl]-alpha-D-glucosamine = a lipid A disaccharide + UDP + H(+) [RHEA:67828]
  Evidence for the pathway: by sequence model
Member: UDP-3-O-acylglucosamine N-acyltransferase 1, gene lpxD1 (lpp0114), UniProt Q5X8X9, EC 2.3.1.191
  a UDP-3-O-[(3R)-3-hydroxyacyl]-alpha-D-glucosamine + a (3R)-hydroxyacyl-[ACP] = a UDP-2-N,3-O-bis[(3R)-3-hydroxyacyl]-alpha-D-glucosamine + holo-[ACP] + H(+) [RHEA:53836]
  Evidence for the pathway: by sequence model
Member: UDP-3-O-acylglucosamine N-acyltransferase 2, gene lpxD2 (lpp3015), UniProt Q5X0T1, EC 2.3.1.191
  a UDP-3-O-[(3R)-3-hydroxyacyl]-alpha-D-glucosamine + a (3R)-hydroxyacyl-[ACP] = a UDP-2-N,3-O-bis[(3R)-3-hydroxyacyl]-alpha-D-glucosamine + holo-[ACP] + H(+) [RHEA:53836]
  Evidence for the pathway: by sequence model
